Curated chemical-gene interactions, Comparative Toxicogenomics Database
Organism: Cyprinus carpio

The compound results in increased expression of mRNA:
- CYP19A1, CYP19B, ESR1, FSHB, GNRH1, GNRH2, LHB (PMID 29032082)

The compound results in increased secretion of protein:
- ESR1, FSHB (PMID 29032082)

Effects on cell and tissue processes:
- the compound results in increased positive regulation of estradiol secretion, in Serum (PMID 29032082)

Compound: Triclosan (MeSH D014260)
